MNXR150666: 9beta-pimara-7,15-diene,[reduced NADPH---hemoprotein reductase]:oxygen 19-oxidoreductase

Reaction: 9beta-pimara-7,15-diene + 3 [Reduced NADPH---hemoprotein reductase] + 3 O2 = 9beta-pimara-7,15-dien-19-oate + 3 [Oxidized NADPH---hemoprotein reductase] + 4 H2O
Not balanced or not checked.
Compounds:
- 9beta-pimara-7,15-diene (MNXM1807; chebi:50067), C20H32, charge 0, SMILES C=C[C@]1(C)CC[C@@H]2C(=CC[C@H]3C(C)(C)CCC[C@]23C)C1
- [Reduced NADPH---hemoprotein reductase] (MNXM728239; keggC:C03024)
- O2 (MNXM735438; chebi:15379), O2, charge 0, SMILES O=O
- 9beta-pimara-7,15-dien-19-oate (MNXM2960; chebi:63659), C20H29O2, charge -1, SMILES C=C[C@]1(C)CC[C@@H]2C(=CC[C@@H]3[C@]2(C)CCC[C@]3(C)C(=O)[O-])C1
- [Oxidized NADPH---hemoprotein reductase] (MNXM729103; keggC:C03161)
- H2O (WATER; mnx:WATER), H2O, charge 0, SMILES [H]O[H]
EC numbers: 1.14.14.111 (9beta-pimara-7,15-diene oxidase)

The same reaction in each source database:
- KEGG R09865 (9beta-pimara-7,15-diene,[reduced NADPH---hemoprotein reductase]:oxygen 19-oxidoreductase): 9beta-Pimara-7,15-diene + 3 Oxygen + 3 [Reduced NADPH---hemoprotein reductase] <=> 9beta-Pimara-7,15-dien-19-oate + 3 [Oxidized NADPH---hemoprotein reductase] + 4 H2O
